MIBiG BGC0003244: pyonitrin A, pyonitrin B, pyonitrin C, pyonitrin D

Organism: Pseudomonas protegens Pf-5 (NCBI taxon 220664)
Biosynthetic class: NRPS; PKS, Type I; NRPS; NRPS; NRPS; NRPS; PKS, Type III
Locus: CP000076, positions 4011135-4029211. Evidence linking the locus to the compound: Correlation of genomic and metabolomic data [doi:10.1021/jacs.9b09739]
Annotation: completeness unknown, quality questionable.

Compounds
- pyonitrin A: C20H12ClN3OS, 377.0390 Da; SMILES ClC(C1=N2)=CC=CC1=C(C=CN3)C3=C2C4=CSC(C5=CC=CC=C5O)=N4; structure evidence: NMR [doi:10.1021/jacs.9b09739]; Mass spectrometry [doi:10.1021/jacs.9b09739]
- pyonitrin B: C20H12ClN3OS, 377.0400 Da; SMILES OC1=CC=CC=C1C2=NC(C3=C4C(C(Cl)=CN4)=C5C=CC=CC5=N3)=CS2; structure evidence: NMR [doi:10.1021/jacs.9b09739]; Mass spectrometry [doi:10.1021/jacs.9b09739]
- pyonitrin C: C20H13N3OS, 343.0779 Da; SMILES OC1=CC=CC=C1C2=NC(C3=C4C(C=CN4)=C5C=CC=CC5=N3)=CS2; structure evidence: Mass spectrometry [doi:10.1021/jacs.9b09739]
- pyonitrin D: C20H11Cl2N3OS, 411.0000 Da; SMILES OC1=CC=CC=C1C2=NC(C3=C4C(C(Cl)=CN4)=C5C=CC=C(Cl)C5=N3)=CS2; structure evidence: NMR [doi:10.1021/jacs.9b09739]

References: doi:10.1021/jacs.9b09739